2-acetolactate mutase
Rhea reaction RHEA:25404

Enzyme classification: EC 5.4.99.3, 2-acetolactate mutase
Equation: (S)-2-ethyl-2-hydroxy-3-oxobutanoate = (R)-3-hydroxy-3-methyl-2-oxopentanoate
Left side:
- (S)-2-ethyl-2-hydroxy-3-oxobutanoate [(S)-2-acetyl-2-hydroxybutanoate]: CHEBI:49256; formula C6H9O4, charge -1; SMILES CC[C@](O)(C(C)=O)C(=O)[O-]
Right side:
- (R)-3-hydroxy-3-methyl-2-oxopentanoate: CHEBI:49257; formula C6H9O4, charge -1; SMILES CC[C@@](C)(O)C(=O)C(=O)[O-]
Reaction SMILES (left to right): CC[C@](O)(C(C)=O)C(=O)[O-]>>CC[C@@](C)(O)C(=O)C(=O)[O-]
Status: approved, chemically balanced.
Cross-references: KEGG R05069; MetaCyc RXN-14106

Literature: PMID:4384955
